Reaction: Periplasmic lipopolysaccharide group O:XX with a long O antigen polysaccharide + undecaprenyl diphosphate = Periplasmic O antigen group O:XX polysaccharide with a long chain length (25 repeat units) + Core oligosaccharide lipid A
Not balanced or not checked.
Compounds:
- Periplasmic lipopolysaccharide group O:XX with a long O antigen polysaccharide (MNXM1092150; biggM:LPS4__L)
- undecaprenyl diphosphate (MNXM1364680; chebi:53042), C55H92O7P2, charge 0, SMILES CC(C)=CCCC(C)=CCCC(C)=CCCC(C)=CCCC(C)=CCCC(C)=CCCC(C)=CCCC(C)=CCCC(C)=CCCC(C)=CCCC(C)=CCOP(=O)(O)OP(=O)(O)O
- Periplasmic O antigen group O:XX polysaccharide with a long chain length (25 repeat units) (MNXM1092358; biggM:OA4__L)
- Core oligosaccharide lipid A (MNXM47647; biggM:colipa), C176H307N2O100P4, charge -7, SMILES CCCCCCCCCCCCCC(=O)OC(CCCCCCCCCCC)CC(=O)OC1C(NC(=O)CC(CCCCCCCCCCC)OC(=O)CCCCCCCCCCC)C(OCC2OC(OP(=O)([O-])O)C(NC(=O)CC(O)CCCCCCCCCCC)C(OC(=O)CC(O)CCCCCCCCCCC)C2O)OC(COC2(C(=O)[O-])CC(OC3(C(=O)[O-])CC(OC4(C(=O)[O-])CC(O)C(O)C(C(O)CO)O4)C(OC4OC(C)C(O)C(O)C4O)C(C(O)CO)O3)C(OC3OC(C(O)CO)C(OP(=O)([O-])O)C(OC4OC(C(O)COC5OC(C(O)CO)C(O)C(O)C5O)C(OP(=O)([O-])O)C(OC5OC(COC6OC(CO)C(O)C(O)C6O)C(O)C(OC6OC(CO)C(O)C(O)C6OC6OC(COC7OC(C(O)CO)C(O)C(O)C7O)C(O)C(O)C6O)C5O)C4O)C3O)C(C(O)CO)O2)C1OP(=O)([O-])O

The same reaction in each source database:
- BiGG: H+ + Undecaprenyl diphosphate + Periplasmic lipopolysaccharide group O:XX with a long O antigen polysaccharide = Core oligosaccharide lipid A + Periplasmic O antigen group O:XX polysaccharide with a long chain length (25 repeat units)

Names: Long O-antigen consisting of 25 repeat units group O:4 to lipopolysaccharide ligase

Source identifiers: BiGG OA4LL
MetaNetX MNXR159989
